GINS4: innate immunity interactions
Curated in InnateDB. Organism: Homo sapiens.

GRK5 physically associates with GINS4 (physical association). pull down, epithelial cell, breast adenocarcinoma cell line, PMID 22952844